friedelin synthase
KEGG ortholog K21942
Symbol: FRS
EC: 5.4.99.50

Functional classification:
- KEGG Orthology (KO) > Not Included in Pathway or Brite > Unclassified: metabolism > Enzymes with EC numbers
- Enzymes > 5. Isomerases > 5.4  Intramolecular transferases > 5.4.99  Transferring other groups > 5.4.99.50  friedelin synthase

References:
- Wang Z et al. Cloning and characterization of oxidosqualene cyclases from Kalanchoe daigremontiana: enzymes catalyzing up to 10 rearrangement steps yielding friedelin and other triterpenoids. J Biol Chem 285:29703-12 (2010) PMID:20610397
